Relations of Homo sapiens PROX2 in Comparative Toxicogenomics Database, through Pathway Commons
This database curates links between chemicals and genes. Its gene-to-gene pairs are inferred by rule, often only because both genes are linked to the same chemical, so the cited papers may not show a direct effect.

PROX2 has its expression controlled by PPARA [PMID 19710929].
PROX2 is affected by aristolochic acid A [PMID 33212167]; benzo[a]pyrene [PMID 27901495]; bisphenol A [PMID 31601247]; cyclosporin A [PMID 27989131]; fulvestrant [PMID 31601247]; malathion [PMID 37047231]; pirinixic acid [PMID 19710929].